Pathway figure: Mechanisms by which lipid metabolism regulates the STING signalling pathway
Paper: Unveiling the crossroads of STING signaling pathway and metabolic reprogramming: the multifaceted role of the STING in the TME and new prospects in cancer therapies. Siwei Wang, et al. Cell Commun Signal. 2025;23(NA). PMC11977922, F2
Automatic matches of the figure's words to Homo sapiens gene names (unchecked): SMPDL3A, CGAS, SCAP, TAM

Caption: Mechanisms by which lipid metabolism regulates the STING signalling pathway. (1) LXR activation induced by cholesterol promote SMPDL3 A-catalyzed degradation of cGAMP, therefore inhibiting STING activation. (2) Lipotoxic molecules such as PUFAs and 7-HOCA induce mtDNA release, activating cGAS-STING signaling pathway. (3) SCFA engages GPR43, causing a rise in intracellular calcium and mtDNA release, inducing cGAS-STING signaling pathway. (4) cGAMP reduces ER cholesterol level, unlocking the retention of STING on ER, thus promoting its translocation. (5) SCAP and SREBP facilitate STING transport through physical connections. (6) Some lipid molecules disrupt the palmitoylation of STING through modification, inhibiting its activation. (7) PI4P promotes the post-Golgi transport of STING, enhancing its activity. (8) PI4P drives the formation of non-canonical autophagosomes that package and transport activated STING to immune cells
